Relations between molecules in a Homo sapiens pathway from PANTHER (part 1 of 3).
These relations were computed from reaction records, so a cited paper may support only one of the underlying steps.

- 1D-myo-inositol 1,4,5-trisphosphate affects ITPR1 [PMID 13678960, 15343367, 33408296]; ITPR2; ITPR3 [PMID 13678960, 15343367].
- 1-phosphatidyl-1D-myo-inositol 3,4,5-trisphosphate affects AKT1, AKT2, AKT3 [PMID 13678960, 17373657, 17988211]; PDPK1 [PMID 17373657, 17988211, 18226095]; PREX1, VAV1.
- 3',5'-cyclic AMP affects PRKACA [PMID 17369818, 18784251, 18799465]; PRKACB [PMID 17369818, 18784251]; PRKACG, PRKX.
- diglyceride affects PRKCB, PRKCZ [PMID 13678960]; PRKCE [PMID 11749377, 13678960, 16678913].
- calcium(2+) affects CAMK2A, CAMK2D, CASK, PRKCB, PRKCE, PRKCZ, PTK2B.
- GTP(4-) affects ADCY2, ADCY5, ADCY6, PLCB1, PLCB2, PLCB3, PLCB4, PLCD1, PLCD4, PLCE1, PLCG1, PLCG2, PLCL1, PLCZ1, PTK2B.
- Each of ADCY1, ADCY10, ADCY2, ADCY4, ADCY5, ADCY6, ADCY7, ADCY8, ADCY9 changes the state of PRKACA, PRKACB, PRKACG [PMID 1677768, 2001286, 2114169, 3104109, 6328915, 7589461 and 20 more]; PRKX.
- ADCY3 changes the state of PRKACA, PRKACB, PRKACG [PMID 1677768, 2001286, 2114169, 3104109, 6328915, 7589461 and 21 more]; PRKX.
- AKT1 changes the state of CHUK [PMID 10485710, 12048203, 15483224, 15538382, 18515365, 18794113 and 6 more]; IKBKB.
- AKT2 changes the state of CHUK [PMID 10485710, 12048203, 18515365, 18794113, 19609947, 23312004 and 3 more]; IKBKB.
- AKT3 changes the state of CHUK [PMID 10485710]; IKBKB.
- Each of ARPC1A, ARPC1B, ARPC2, ARPC3, ARPC4, ARPC5, ARPC5L changes the state of ACTA1, ACTA2, ACTB, ACTBL2, ACTC1, ACTG1, ACTG2.
- Each of CAMK2A, CAMK2D changes the state of NFAT5, NFATC4; NFATC1, NFATC2, NFATC3 [PMID 1309948, 2457808, 2844759, 5961668, 6218823, 8107964 and 54 more].
- CASK changes the state of NFAT5, NFATC4; NFATC1, NFATC2, NFATC3 [PMID 8576111, 8631904, 8799126, 9727000, 10860980].
- CDC42 changes the state of ARPC1A, ARPC1B, ARPC2, ARPC3, ARPC4, ARPC5, ARPC5L, PAK5, PAK6; PAK1 [PMID 8107774, 10559936, 10793146, 10975528, 11278486, 11804587 and 11 more]; PAK2 [PMID 10075701, 10975528, 11278486, 11804587, 12215529, 16204230 and 5 more]; PAK3 [PMID 10975528, 11278486, 11804587, 16204230, 21098037]; PAK4 [PMID 9822598, 18319301, 19435802].
- Each of GNA11, GNA14, GNA15, GNAQ changes the state of PLCB1, PLCB3 [PMID 1328213, 8316840, 9115251, 12039967]; PLCB2 [PMID 1328213, 8316840, 9115251, 10766244, 10779527, 12039967 and 2 more]; PLCB4, PLCD1, PLCD4, PLCE1, PLCG2, PLCL1, PLCZ1; PLCG1 [PMID 7513258, 9299537, 9681449, 10734310, 12761884].
- Each of GNAI1, GNAI2, GNAI3, GNAO1 changes the state of ADCY2, ADCY5, ADCY6 [PMID 2551506, 7476905, 11040035]; PTK2B [PMID 1883394, 8125934, 9846481, 10677043, 11287959, 11972023 and 12 more].
- Each of GNB3, GNG10, GNG12, GNG3, GNG4, GNG5, GNG7, GNG8 changes the state of ADCY2, ADCY5, ADCY6, PIK3CA, PIK3CB, PIK3CD, PIK3CG, PLCB1, PLCB2, PLCB3, PLCB4, PLCD1, PLCD4, PLCE1, PLCL1, PLCZ1, PTK2B; PLCG1 [PMID 1374684, 1381348, 1656221, 2466336, 2833705, 7517665 and 143 more]; PLCG2 [PMID 1374684, 1381348, 2466336, 2833705, 7517665, 7543144 and 135 more].
- GNG2 changes the state of ADCY2, ADCY5, ADCY6, PIK3CD, PLCB4, PLCD1, PLCD4, PLCE1, PLCL1, PLCZ1, PTK2B; PIK3CA [PMID 1652056, 7637810, 7982920, 8052307, 8086421, 8090789 and 40 more]; PIK3CB [PMID 7637810, 8086421, 8090789, 8382774, 8617750, 8647803 and 23 more]; PIK3CG [PMID 7637810, 8086421, 8090789, 8382774, 9637919, 9722546 and 6 more]; PLCB1 [PMID 1328213, 8316840, 12039967, 17675482]; PLCB2 [PMID 1328213, 8316840, 10212262, 10766244, 10779527, 12039967 and 3 more]; PLCB3 [PMID 1328213, 8316840, 10669417, 12039967, 17675482]; PLCG1 [PMID 1374684, 1381348, 1656221, 2466336, 2833705, 7517665 and 143 more]; PLCG2 [PMID 1374684, 1381348, 2466336, 2833705, 7517665, 7543144 and 135 more].
- GRAP changes the state of KRAS, NRAS, RRAS.
- GRK6 changes the state of C5AR1, CCL11, CCL13, CCL18, CCL2, CCL20, CCL21, CCL22, CCL26, CCL27, CCL3, CCL3L1, CCL3L3, CCL4, CCL4L1, CCL4L2, CCL5, CCL7, CCL8, CCR1, CCR10, CCR2, CCR3, CCR4, CCR5, CCR6, CCR7, CCR8, CCR9, CCRL2, CX3CL1, CX3CR1, CXCL10, CXCL8, CXCR1, CXCR2, CXCR3, CXCR5, CXCR6, FPR1, FPR3, LTB4R2, PF4, PF4V1, XCR1; CXCR4 [PMID 10521508, 12032308, 14704365, 19116316, 19276368, 19651622 and 18 more].
- IFNAR1 changes the state of GRAP, SHC1, SOS1.
- IL2 changes the state of GRAP, SHC1; SOS1 [PMID 1652056, 7982920, 8052307, 9029085, 9307042, 9593664 and 29 more].
- JAK2 changes the state of GRAP; SHC1 [PMID 1374684, 1381348, 2466336, 2833705, 7543144, 7624799 and 131 more]; SOS1 [PMID 1374684, 1381348, 2466336, 2833705, 7543144, 7624799 and 135 more].
- Each of KRAS, NRAS changes the state of ARAF [PMID 7758431, 11399424, 12461567, 15220003, 15221855, 15541651 and 5 more]; PIK3CA [PMID 1652056, 7982920, 8052307, 9029085, 9307042, 9593664 and 23 more]; PIK3CB [PMID 8052307]; PIK3CD, PIK3CG, PLCB1, PLCB2, PLCB3, PLCB4, PLCD1, PLCD4, PLCE1, PLCG1, PLCG2, PLCL1, PLCZ1; RAF1 [PMID 1386920, 1639773, 1708096, 1990291, 1996324, 7758431 and 45 more].
- Each of MAPK1, MAPK3 changes the state of JUNB; JUND [PMID 14676207]; JUN [PMID 1496019, 1922387, 7600582, 7737130, 7744008, 7992057 and 167 more].
- MYLK changes the state of MYH10, MYH11, MYH14, MYH9 [PMID 2966156, 3079756, 3839510, 8702756, 9619630, 12185584 and 3 more].
- Each of PAK1, PAK2, PAK3, PAK4, PAK5, PAK6 changes the state of ACTA1, ACTA2, ACTB, ACTBL2, ACTC1, ACTG1, ACTG2, ROCK1.
- PDPK1 changes the state of AKT1 [PMID 7637810, 8524413, 8617294, 8978681, 9065430, 9094314 and 1405 more]; AKT2 [PMID 7637810, 8524413, 8978681, 9065430, 9094314, 9109420 and 33 more]; AKT3 [PMID 7637810, 9512493, 9736715, 10208883, 11406365, 12167717 and 22 more].
- PIK3CA changes the state of AKT1 [PMID 1374684, 1381348, 1652056, 2466336, 2833705, 7543144 and 701 more]; AKT2 [PMID 1374684, 1381348, 1652056, 2466336, 2833705, 7543144 and 152 more]; AKT3 [PMID 1374684, 1381348, 1652056, 2466336, 2833705, 7543144 and 145 more].
- Each of PIK3CB, PIK3CG changes the state of AKT1 [PMID 1374684, 1381348, 1652056, 2466336, 2833705, 7543144 and 185 more]; AKT2 [PMID 1374684, 1381348, 1652056, 2466336, 2833705, 7543144 and 149 more]; AKT3 [PMID 1374684, 1381348, 1652056, 2466336, 2833705, 7543144 and 144 more].
- PIK3CD changes the state of AKT1, AKT3 [PMID 1372019, 1374684, 1381348, 2466336, 2833705, 7543144 and 120 more]; AKT2 [PMID 1372019, 1374684, 1381348, 2466336, 2833705, 7543144 and 125 more].
- Each of PLCB1, PLCB2, PLCB3 changes the state of PRKCA [PMID 1319997, 1333955, 1374290, 1376928, 1599430, 1644792 and 68 more]; PRKCB [PMID 1319997, 1333955, 1374290, 1376928, 1599430, 1644792 and 60 more]; PRKCD [PMID 1319997, 1333955, 1374290, 1376928, 1599430, 1644792 and 69 more]; PRKCE [PMID 1319997, 1333955, 1374290, 1376928, 1599430, 1644792 and 60 more]; PRKCG [PMID 1319997, 1333955, 1374290, 1376928, 1599430, 1644792 and 51 more]; PRKCH [PMID 1319997, 1333955, 1374290, 1376928, 1599430, 1644792 and 48 more]; PRKCI, PRKD1, PRKD2, PRKD3; PRKCQ [PMID 1319997, 1333955, 1374290, 1376928, 1599430, 1644792 and 62 more]; PRKCZ [PMID 7612269, 8034732, 11048639, 11118617, 11395409, 16861033].
- PLCB4 changes the state of PRKCA [PMID 1333955, 1644792, 2550068, 2841328, 7612269, 7890667 and 26 more]; PRKCB [PMID 1333955, 1644792, 2550068, 2841328, 7612269, 7890667 and 24 more]; PRKCD [PMID 1333955, 1644792, 2550068, 2841328, 7499357, 7612269 and 29 more]; PRKCE [PMID 1333955, 1644792, 2550068, 2841328, 7612269, 7890667 and 20 more]; PRKCG [PMID 1333955, 1644792, 2550068, 2841328, 7890667, 8407970 and 15 more]; PRKCH [PMID 1333955, 1644792, 2550068, 2841328, 7890667, 8407970 and 14 more]; PRKCI, PRKD1, PRKD2, PRKD3; PRKCQ [PMID 1333955, 1644792, 2550068, 2841328, 7612269, 7890667 and 22 more]; PRKCZ [PMID 7612269, 8034732, 11048639, 11118617, 11395409, 16861033].
- Each of PLCD1, PLCE1, PLCZ1 changes the state of PRKCA [PMID 1333955, 1644792, 2550068, 2841328, 7890667, 8407970 and 21 more]; PRKCB [PMID 1333955, 1644792, 2550068, 2841328, 7890667, 8387275 and 19 more]; PRKCD, PRKCE, PRKCH, PRKCQ [PMID 1333955, 1644792, 2550068, 2841328, 7890667, 8407970 and 14 more]; PRKCG [PMID 1333955, 1644792, 2550068, 2841328, 7890667, 8407970 and 15 more]; PRKCI, PRKCZ, PRKD1, PRKD2, PRKD3.
- Each of PLCD4, PLCL1 changes the state of PRKCA, PRKCB, PRKCD, PRKCE, PRKCG, PRKCH, PRKCI, PRKCQ, PRKCZ, PRKD1, PRKD2, PRKD3.
- PLCG1 changes the state of PRKCA [PMID 1319997, 1333955, 1644792, 1708307, 2550068, 2558572 and 62 more]; PRKCB [PMID 1319997, 1333955, 1644792, 1708307, 2550068, 2558572 and 54 more]; PRKCD [PMID 1319997, 1333955, 1644792, 1708307, 2550068, 2558572 and 63 more]; PRKCE [PMID 1319997, 1333955, 1644792, 1708307, 2550068, 2558572 and 54 more]; PRKCG [PMID 1319997, 1333955, 1644792, 1708307, 2550068, 2558572 and 45 more]; PRKCH [PMID 1319997, 1333955, 1644792, 1708307, 2550068, 2558572 and 42 more]; PRKCI, PRKD1, PRKD2, PRKD3; PRKCQ [PMID 1319997, 1333955, 1644792, 1708307, 2550068, 2558572 and 56 more]; PRKCZ [PMID 7612269, 8034732, 11048639, 11118617, 11395409, 16861033].
- PLCG2 changes the state of PRKCA [PMID 1319997, 1333955, 1334462, 1374290, 1376928, 1599430 and 71 more]; PRKCB [PMID 1319997, 1333955, 1334462, 1374290, 1376928, 1599430 and 63 more]; PRKCD [PMID 1319997, 1333955, 1334462, 1374290, 1376928, 1599430 and 72 more]; PRKCE [PMID 1319997, 1333955, 1334462, 1374290, 1376928, 1599430 and 63 more]; PRKCG [PMID 1319997, 1333955, 1374290, 1376928, 1599430, 1644792 and 51 more]; PRKCH [PMID 1319997, 1333955, 1374290, 1376928, 1599430, 1644792 and 48 more]; PRKCI, PRKD1, PRKD2, PRKD3; PRKCQ [PMID 1319997, 1333955, 1334462, 1374290, 1376928, 1599430 and 65 more]; PRKCZ [PMID 1334462, 2196173, 7612269, 8034732, 11048639, 11118617 and 3 more].
- PREX1 changes the state of CDC42 [PMID 7479768, 7721814, 7753201, 8643598, 8810315, 8994827 and 82 more]; RAC1 [PMID 7479768, 7721814, 7753201, 7980444, 8276860, 8297393 and 161 more]; RAC2 [PMID 7479768, 10847683, 11704860, 11919634, 14675773, 15023524 and 15 more]; RHOA [PMID 7479768, 7721814, 7753201, 8276860, 8643598, 8810315 and 76 more]; RHOC [PMID 7721814, 8276860, 8810315, 9308960, 12101119, 12220504 and 12 more]; RHOG [PMID 7476457, 9822605, 10523675, 10652265, 11704860, 11864571 and 11 more].
- PRKCZ changes the state of CHUK [PMID 8614802, 10433815, 10747026, 11120819, 11175263, 11244088 and 9 more]; COL12A1, COL14A1, COL20A1, COL6A1, COL6A2, COL6A3, ITGAL, ITGB1, ITGB7, VWF; IKBKB [PMID 8614802, 9346484, 10022904, 10195894, 10433815, 10747026 and 60 more].
- RAC1 changes the state of ARPC1A, ARPC1B, ARPC2, ARPC3, ARPC4, ARPC5, ARPC5L, PAK4, PAK5, PAK6; PAK1 [PMID 8107774, 9764820, 10075701, 10559936, 10791986, 10793146 and 23 more]; PAK2 [PMID 7744004, 9535855, 10075701, 10975528, 11278486, 11804587 and 6 more]; PAK3 [PMID 10075701, 10975528, 11278486, 11804587, 12676796, 15800193 and 2 more].
- Each of RAC2, RHOG changes the state of ARPC1A, ARPC1B, ARPC2, ARPC3, ARPC4, ARPC5, ARPC5L, PAK1, PAK2, PAK3, PAK4, PAK5, PAK6.
- RHOA changes the state of PRKCZ; ROCK1 [PMID 8641286, 9482732, 10364236, 10769020, 11336673, 11779461 and 14 more].
- RHOC changes the state of PRKCZ; ROCK1 [PMID 11779461, 15121866, 15247219, 15509575, 17459003].
- ROCK1 changes the state of MYLK, MYLK2, MYLK3.
- RRAS changes the state of ARAF, PIK3CA, PIK3CB, PIK3CD, PIK3CG, PLCB1, PLCB2, PLCB3, PLCB4, PLCD1, PLCD4, PLCE1, PLCG1, PLCG2, PLCL1, PLCZ1; RAF1 [PMID 7925272, 7997267, 9032297, 9148935, 9447970, 10327068 and 2 more].
- SHC1 changes the state of KRAS [PMID 1371879, 1377053, 1460037, 1532814, 1569084, 1604323 and 135 more]; NRAS [PMID 1371879, 1377053, 1460037, 1532814, 1569084, 1604323 and 131 more]; RRAS.
- SOS1 changes the state of KRAS [PMID 1371879, 1377053, 1460037, 1532814, 1569084, 1604323 and 153 more]; NRAS [PMID 1371879, 1377053, 1460037, 1532814, 1569084, 1604323 and 150 more]; RRAS [PMID 7997267, 9032297, 9148935, 12890755].
- VAV1 changes the state of CDC42 [PMID 8805223, 8990121, 9032261, 9799231, 10446041, 11950933 and 9 more]; RAC1 [PMID 1372019, 1374684, 1381348, 1652056, 2466336, 2833705 and 385 more]; RAC2 [PMID 7479768, 8990121, 9032261, 10395678, 10847683, 11704860 and 21 more]; RHOA [PMID 1372019, 1374684, 1381348, 1907371, 2466336, 2833705 and 242 more]; RHOC [PMID 8276860, 8810315, 9308960, 12101119, 12220504, 12730235 and 2 more]; RHOG [PMID 7476457, 8990121, 9032261, 9822605, 10523675, 10652265 and 16 more].
- AKT1 controls phosphorylation of CHUK [PMID 10485710, 12048203, 15483224, 15538382, 18515365, 18794113 and 5 more]; IKBKB.
- AKT2 controls phosphorylation of CHUK [PMID 10485710, 12048203, 18515365, 18794113, 19609947, 23312004 and 3 more]; IKBKB.
- AKT3 controls phosphorylation of CHUK [PMID 10485710]; IKBKB.
- Each of MYLK, MYLK2, MYLK3 controls phosphorylation of MYH1, MYH10, MYH11, MYH13, MYH14, MYH2, MYH3, MYH4, MYH6, MYH7, MYH7B, MYH8, MYH9, MYO3A, MYO3B.
- PRKCZ controls phosphorylation of CHUK [PMID 10747026, 11460167, 17197697]; IKBKB [PMID 9346484, 10022904, 10195894, 10747026, 10823818, 11325957 and 48 more].
- Each of ITPR1, ITPR2, ITPR3 catalyses a step that precedes the step catalysed by AKT1, MAPK1, MAPK3.
- PLA2G4A catalyses a step that precedes the step catalysed by ALOX12, ALOX15, ALOX5AP; PTGS1, PTGS2 [PMID 3346321, 4521806, 4776443, 8228618, 10380910, 21247147 and 1 more].
- arachidonic acid is consumed under control of ALOX12 [PMID 17027136]; ALOX15 [PMID 8305483, 23872364]; ALOX5AP; PTGS1 [PMID 9266823, 10718109, 12538810, 12545150, 16141368, 20933508]; PTGS2 [PMID 8621535, 9266823, 10718109, 12538810, 18297109, 21857970 and 1 more].
- 1-phosphatidyl-1D-myo-inositol 3,4,5-trisphosphate is consumed under control of INPPL1 [PMID 9824312]; PIK3C2A, PIK3C2B, PIK3C3, PIK3CG, PIK3R1, PIK3R2, PIK3R3, PIK3R5; PIK3CA, PIK3CB, PIK3CD [PMID 15653324, 15734146, 16307172, 17373657, 17641274, 18226095 and 1 more]; PTEN [PMID 9593664, 15653324, 15734146, 16307172, 17373657, 17641274 and 2 more].
- 1-phosphatidyl-1D-myo-inositol 4,5-bisphosphate is consumed under control of PLCB1 [PMID 11672421, 11752597, 15219998, 15343367, 17376402]; PLCB2 [PMID 1644792, 11672421, 11752597, 15219998, 15343367, 17376402]; PLCB3, PLCB4 [PMID 1644792, 2167438, 7607669, 7612006, 7633416, 7789993 and 21 more]; PLCD1 [PMID 1644792, 2167438, 7607669, 7612006, 7633416, 7789993 and 17 more]; PLCD4, PLCE1, PLCL1, PLCZ1 [PMID 1644792, 2167438, 7607669, 7612006, 7633416, 7789993 and 16 more]; PLCG1 [PMID 1644792, 2167438, 7486687, 7607669, 7612006, 7633416 and 27 more]; PLCG2 [PMID 1644792, 2167438, 7607669, 7612006, 7633416, 7789993 and 26 more].
- ATP(4-) is consumed under control of ADCY1, ADCY10, ADCY4, ADCY5, ADCY6, ADCY7, ADCY9 [PMID 1427768, 1677768, 2001286, 2114169, 3104109, 6328915 and 32 more]; ADCY2, ADCY8 [PMID 1677768, 2001286, 2114169, 3104109, 6328915, 7589461 and 19 more]; ADCY3 [PMID 1427768, 1677768, 2001286, 2114169, 3104109, 6328915 and 33 more].
- arachidonic acid is used to produce leukotriene, prostaglandin.
- 1-phosphatidyl-1D-myo-inositol 3,4,5-trisphosphate is used to produce 1-phosphatidyl-1D-myo-inositol 4,5-bisphosphate [PMID 15653324, 15734146, 16307172, 16899554, 17364197, 17373657 and 6 more].
- 1-phosphatidyl-1D-myo-inositol 4,5-bisphosphate is used to produce 1D-myo-inositol 1,4,5-trisphosphate [PMID 7486687, 10579907, 11399424, 11672421, 11752597, 13678960 and 5 more]; diglyceride [PMID 1644792, 2167438, 7486687, 7607669, 7612006, 7633416 and 28 more].
- ATP(4-) is used to produce 3',5'-cyclic AMP.
- Each of ADCY1, ADCY10, ADCY2, ADCY3, ADCY4, ADCY6, ADCY7, ADCY8, ADCY9 controls production of 3',5'-cyclic AMP [PMID 7814360, 12834807, 14734786].
- ADCY5 controls production of 3',5'-cyclic AMP [PMID 7814360, 12834807, 14734786, 15521361].
- Each of ALOX12, ALOX15, ALOX5AP controls production of leukotriene.
- Each of INPPL1, PIK3C2A, PIK3C2B, PIK3C3, PIK3CG, PIK3R1, PIK3R2, PIK3R3, PIK3R5 controls production of 1-phosphatidyl-1D-myo-inositol 4,5-bisphosphate.
- Each of PIK3CA, PIK3CB, PIK3CD controls production of 1-phosphatidyl-1D-myo-inositol 4,5-bisphosphate [PMID 15653324, 15734146, 16307172, 17373657, 17641274, 18226095 and 1 more].
- PLA2G4A controls production of arachidonic acid.
- Each of PLCB1, PLCB2 controls production of 1D-myo-inositol 1,4,5-trisphosphate [PMID 1319997, 1328213, 1708307, 2558572, 3144974, 7683662 and 35 more]; diglyceride [PMID 7612269, 8034732, 11048639, 11118617, 11395409, 11672421 and 4 more].
- PLCB3 controls production of 1D-myo-inositol 1,4,5-trisphosphate [PMID 1319997, 1328213, 1708307, 2558572, 3144974, 7683662 and 35 more]; diglyceride [PMID 1644792, 2167438, 7607669, 7612006, 7612269, 7633416 and 25 more].
- PLCB4 controls production of 1D-myo-inositol 1,4,5-trisphosphate [PMID 11672421, 11752597, 15219998, 15343367, 17376402]; diglyceride [PMID 1644792, 2167438, 7607669, 7612006, 7612269, 7633416 and 25 more].
- Each of PLCD1, PLCD4, PLCE1, PLCL1, PLCZ1 controls production of 1D-myo-inositol 1,4,5-trisphosphate; diglyceride [PMID 1644792, 2167438, 7607669, 7612006, 7633416, 7789993 and 16 more].
- PLCG1 controls production of 1D-myo-inositol 1,4,5-trisphosphate [PMID 1319997, 1708307, 2558572, 3144974, 7486687, 8050374 and 34 more]; diglyceride [PMID 1644792, 2167438, 7486687, 7607669, 7612006, 7612269 and 31 more].
- PLCG2 controls production of 1D-myo-inositol 1,4,5-trisphosphate [PMID 1319997, 1708307, 2558572, 3144974, 8125934, 8316840 and 28 more]; diglyceride [PMID 1334462, 1644792, 2167438, 2196173, 7607669, 7612006 and 31 more].
- PTEN controls production of 1-phosphatidyl-1D-myo-inositol 4,5-bisphosphate [PMID 9593664, 15653324, 15734146, 16307172, 17373657, 17641274 and 2 more].
- Each of PTGS1, PTGS2 controls production of prostaglandin.
- Each of ITPR1, ITPR2, ITPR3 controls transport of the chemical calcium(2+) [PMID 1693919, 11413485, 12471263, 15545263, 16920709, 17429043 and 5 more].
- Found in complexes with one another: C5AR1, CCL11, GNA11, GNB3.
- Found in complexes with one another: CCL13, CCR1, GNA11, GNG10.
- Found in complexes with one another: CCL18, CCR10, GNA11, GNG12.
- Found in complexes with one another: CCL2, CCR2, GNA11, GNG2.
- Found in complexes with one another: CCL20, CCR3, GNA11, GNG3.
- Found in complexes with one another: CCL21, CCR4, GNA11, GNG4.
- Found in complexes with one another: CCL22, CCR5, GNA11, GNG5.
- Found in complexes with one another: CCL26, CCR6, GNA11, GNG7.
- Found in complexes with one another: CCL27, CCR7, GNA11, GNG8.
- Found in complexes with one another: CCL3, CCR8, GNA11, GNB3.
- Found in complexes with one another: CCL3L1, CCR9, GNA11, GNB3.
- Found in complexes with one another: CCL3L3, CCRL2, GNA11, GNB3.
- Found in complexes with one another: CCL4, CX3CR1, GNA11, GNB3.
- Found in complexes with one another: CCL4L1, CXCR1, GNA11, GNB3 [PMID 14734786].
- Found in complexes with one another: CCL4L2, CXCR2, GNA11, GNB3 [PMID 14734786].
- Found in complexes with one another: CCL5, CXCR3, GNA11, GNB3.
- Found in complexes with one another: CCL7, CXCR4, GNA11, GNB3.
- Found in complexes with one another: CCL8, CXCR5, GNA11, GNB3.
- Found in complexes with one another: CX3CL1, CXCR6, GNA11, GNB3.
- Found in complexes with one another: CXCL10, FPR1, GNA11, GNB3.
- Found in complexes with one another: CXCL8, FPR3, GNA11, GNB3.
- Found in complexes with one another: GNA11, GNB3, LTB4R2, PF4.
- Found in complexes with one another: GNA11, GNB3, PF4V1, XCR1.
- Found in complexes with one another: C5AR1, CCL11, GNA14, GNB3.
- Found in complexes with one another: CCL13, CCR1, GNA14, GNG10.
- Found in complexes with one another: CCL18, CCR10, GNA14, GNG12.
- Found in complexes with one another: CCL2, CCR2, GNA14, GNG2.
- Found in complexes with one another: CCL20, CCR3, GNA14, GNG3.
- Found in complexes with one another: CCL21, CCR4, GNA14, GNG4.
- Found in complexes with one another: CCL22, CCR5, GNA14, GNG5.
- Found in complexes with one another: CCL26, CCR6, GNA14, GNG7.
- Found in complexes with one another: CCL27, CCR7, GNA14, GNG8.
- Found in complexes with one another: CCL3, CCR8, GNA14, GNG10.
- Found in complexes with one another: CCL3L1, CCR9, GNA14, GNG10.
- Found in complexes with one another: CCL3L3, CCRL2, GNA14, GNG10.
- Found in complexes with one another: CCL4, CX3CR1, GNA14, GNG10.
- Found in complexes with one another: CCL4L1, CXCR1, GNA14, GNG10.
- Found in complexes with one another: CCL4L2, CXCR2, GNA14, GNG10.
- Found in complexes with one another: CCL5, CXCR3, GNA14, GNG10.
- Found in complexes with one another: CCL7, CXCR4, GNA14, GNG10.
- Found in complexes with one another: CCL8, CXCR5, GNA14, GNG10.
- Found in complexes with one another: CX3CL1, CXCR6, GNA14, GNG10.

Genes (213): ACTA1, ACTA2, ACTB, ACTBL2, ACTC1, ACTG1, ACTG2, ADCY1, ADCY10, ADCY2, ADCY3, ADCY4, ADCY5, ADCY6, ADCY7, ADCY8, ADCY9, AKT1, AKT2, AKT3, ALOX12, ALOX15, ALOX5AP, ARAF, ARPC1A, ARPC1B, ARPC2, ARPC3, ARPC4, ARPC5, ARPC5L, C5AR1, CAMK2A, CAMK2D, CASK, CCL11, CCL13, CCL18, CCL2, CCL20, CCL21, CCL22, CCL26, CCL27, CCL3, CCL3L1, CCL3L3, CCL4, CCL4L1, CCL4L2, CCL5, CCL7, CCL8, CCR1, CCR10, CCR2, CCR3, CCR4, CCR5, CCR6, CCR7, CCR8, CCR9, CCRL2, CDC42, CHUK, COL12A1, COL14A1, COL20A1, COL6A1, COL6A2, COL6A3, CX3CL1, CX3CR1, CXCL10, CXCL8, CXCR1, CXCR2, CXCR3, CXCR4, CXCR5, CXCR6, FPR1, FPR3, GNA11, GNA14, GNA15, GNAI1, GNAI2, GNAI3, GNAO1, GNAQ, GNB3, GNG10, GNG12, GNG2, GNG3, GNG4, GNG5, GNG7, GNG8, GRAP, GRK6, IFNAR1, IFNG, IKBKB, IL2, INPPL1, ITGAL, ITGB1, ITGB7, ITPR1, ITPR2, ITPR3, JAK2, JUN, JUNB, JUND, KRAS, LTB4R2, MAPK1, MAPK3, MYH1, MYH10, MYH11, MYH13, MYH14, MYH2, MYH3, MYH4, MYH6, MYH7, MYH7B, MYH8, MYH9, MYLK, MYLK2, MYLK3, MYO3A, MYO3B, NFAT5, NFATC1, NFATC2, NFATC3, NFATC4, NRAS, PAK1, PAK2, PAK3, PAK4, PAK5, PAK6, PDPK1, PF4, PF4V1, PIK3C2A, PIK3C2B, PIK3C3, PIK3CA, PIK3CB, PIK3CD, PIK3CG, PIK3R1, PIK3R2, PIK3R3, PIK3R5, PLA2G4A, PLCB1, PLCB2, PLCB3, PLCB4, PLCD1, PLCD4, PLCE1, PLCG1, PLCG2, PLCL1, PLCZ1, PREX1, PRKACA, PRKACB, PRKACG, PRKCA, PRKCB, PRKCD, PRKCE, PRKCG, PRKCH, PRKCI, PRKCQ, PRKCZ, PRKD1, PRKD2, PRKD3, PRKX, PTEN, PTGS1, PTGS2, PTK2B, RAC1, RAC2, RAF1, RHOA, RHOC, RHOG, ROCK1, RRAS, SHC1, SOS1, STAT3, VAV1, VWF, XCR1
Small molecules (11): 1-phosphatidyl-1D-myo-inositol 3,4,5-trisphosphate; 1-phosphatidyl-1D-myo-inositol 4,5-bisphosphate; 1D-myo-inositol 1,4,5-trisphosphate; 3',5'-cyclic AMP; ATP(4-); GTP(4-); arachidonic acid; calcium(2+); diglyceride; leukotriene; prostaglandin

Pathway: Inflammation mediated by chemokine and cytokine signaling pathway